Ligand: olaratumab
Type: antibody, approved drug

Targets:
platelet derived growth factor receptor alpha [PDGFRA] (antibody, binding, selective; pIC50 9.2; human)
platelet derived growth factor receptor alpha [PDGFRA] (antibody, binding, selective; pKd 10.4; human)